Reaction: uranium(6+) [side 1] = uranium(6+) [side 2]
Mass and charge balanced. Transport between compartments.
Compounds:
- uranium(6+) (MNXM147619; chebi:32992), U, charge 6, SMILES [U+6]

The same reaction in each source database:
- BiGG: Uranium(VI) [model boundary] = Uranium(VI) [extracellular]

Names: Uranium(VI) exchange

Source identifiers: BiGG EX_u6_e
MetaNetX MNXR143083
